Source: MetaCyc pathway diagram

Processes:
1. O2 + H+ + 2-isopropylphenol + NADH => NAD+ + 3-isopropylcatechol + H2O
   catalysed by: HbpA
2. 3-isopropylcatechol + O2 => H+ + 2-hydroxy-7-methyl-6-oxo-2,4-octadienoate
   catalysed by: CmtC; HbpC
3. H2O + 2-hydroxy-7-methyl-6-oxo-2,4-octadienoate => isobutanoate + (2Z)-2-hydroxypenta-2,4-dienoate + H+
   catalysed by: HbpD; CmtE

This is the pathway 2-isopropylphenol degradation

Identifier: PWY-7011
